Palini2011_Minimal_2_Feedback_Model (BioModels BIOMD0000000325)

Organism: Saccharomyces cerevisiae
Publication: PMID 21451590
Annotated as: GO:0009885, GO:0000160

This is the model of the minmal 2 feedback switch described in the article:
Synthetic conversion of a graded receptor signal into a tunable, reversible switch.
Santhosh Palani and Casim A. Sarkar, 2011, Molecular Systems Biology 7:480; doi: 10.1038/msb.2011.13
The ability to engineer an all-or-none cellular response to a given signaling ligand is important in applications ranging from biosensing to tissue engineering. However, synthetic gene network switches have been limited in their applicability and tunability due to their reliance on specific components to function. Here, we present a strategy for reversible switch design that instead relies only on a robust, easily constructed network topology with two positive feedback loops and we apply the method to create highly ultrasensitive (nH420), bistable cellular responses to a synthetic ligand/receptor complex. Independent modulation of the two feedback strengths enables rational tuning and some decoupling of steady-state (ultrasensitivity, signal amplitude, switching threshold, and bistability) and kinetic (rates of system activation and deactivation) response properties. Our integrated computational and synthetic biology approach elucidates design rules for building cellular switches with desired properties, which may be of utility in engineering signal-transduction pathways.
This model is parametrised for a transcription factor and receptor feedback strength of 3, TFs = 3 and Rs = 3. To reproduce figure 1 E, the parameters TFs and Rs have to be varied accordingly.
Nomenclature for the model:
L : Ligand
R : Receptor
C : Ligand-Receptor Complex
I : Inactive Transcription Factor
X : C bound to I
A : Active Transcription Factor

Compartments: cell (size 1) GO:0005623

Species
- L: initial 0.1; fixed; CHEBI:23530; CHEBI:60283
- R: initial 1; UniProt Q9C5U0 AHK4
- C: initial 0; GO:0009885; UniProt Q9C5U0 AHK4; CHEBI:60283
- I: initial 1; UniProt P38889 SKN7
- X: initial 0; GO:0009885; UniProt P38889 SKN7; UniProt Q9C5U0 AHK4; CHEBI:60283
- A: initial 0; GO:0016563; UniProt P38889 SKN7

Reactions
1. R_expression (composite process): (nothing) => R
   stimulator: A
   rate = cell * (BR + Rs * A / (KD + A))
   GO:0010467
2. R_degradation (degradation): R => (nothing)
   rate = cell * kdegR * R
   GO:0030163
3. R_L_binding (non-covalent binding): R + L <=> C
   rate = cell * (kon * L * R - koff * C)
   GO:0023038
4. C_degradation (degradation): C => (nothing)
   rate = cell * kdegC * C
   GO:0030163
5. C_I_binding (non-covalent binding): C + I <=> X
   rate = cell * (k1 * C * I - k2 * X)
   GO:0006461
6. I_activation (phosphorylation): X => C + A
   rate = cell * k3 * X
   EC 2.7.13.3, GO:0006468, GO:0009885
7. X_degradation (degradation): X => (nothing)
   rate = cell * kdegX * X
   GO:0030163
8. A_degradation (degradation): A => (nothing)
   rate = cell * kdegA * A
   GO:0030163
9. I_expression (composite process): (nothing) => I
   stimulator: A
   rate = cell * (BI + TFs * A / (KD + A))
   GO:0010467
10. I_degradation (degradation): I => (nothing)
   rate = cell * kdegI * I
   GO:0030163

Parameters
BR = 0.005; Rs = 3; KD = 200; kdegR = 0.005; kon = 0.001; koff = 0.05; kdegC = 0.01; k1 = 1; k2 = 5; k3 = 45; kdegX = 0.005; kdegA = 0.005
BI = 0.005; TFs = 3; kdegI = 0.005